Relative expression of DEGs in the pathways involved in production of antioxidant and chloroplast organization of stylo treated by phloretin and pterostilbene during C
Transcriptomic and Physiological Analysis of the Effects of Exogenous Phloretin and Pterostilbene on Resistance Responses of Stylosanthes against Anthracnose. Shizi Zhang, et al. Int J Mol Sci. 2024 Mar;25(5). PMC10931662, F4

Relative expression of DEGs in the pathways involved in production of antioxidant and chloroplast organization of stylo treated by phloretin and pterostilbene during C. gloeosporioides infection. The mean FPKM (fragments per kilobase of transcript per million mapped reads) values for the DEGs were calculated from three biological replicates. The progression of the color scale from blue to red represents an increase in the FPKM values. (A) AsA-GSH cycles. APX: ascorbate peroxidase, AsA: ascorbate acid, MDHA: monodehydroascorbate, MADHAR: monodehydroascorbate reductase, DHA: Dehydroascorbic acid, DHAR: dehydroascorbate reductase, GSH: glutathione, GSSH: oxidized glutathione, GR: glutathione reductase. (B) GSH-related pathways. CLT: CRT-like transporter, GRX: Glutaredoxin. (C) Flavonoids biosynthesis. 7-IOMT: isoflavone-7-O-methyltransferase, CYP17D9: flavonoid 6-hydroxylase, CHS: chalcone synthase. (D) Subunits of photosystem I. (E) Photosystem II-related. CYP38: cyclophilin38, FKBP20: peptidyl-prolyl cis-trans isomerase FKBP20-2, CAB215: chlorophyll a-b binding protein 215, NYC1: chlorophyll b reductase NYC1. (F) Carotenoid metabolic pathway. ABA2: short-chain alcohol dehydrogenase 2, AAO3: aldehyde oxidase 3, ABA: abscisic acid, PAL: phenylalanine ammonia lyase

Possible Homo sapiens genes, matched automatically to the figure's text: ARSA, APEX1, DECR1, MDH1, GLRX, LYST, FAAH, PAM, LRIT1, SHCBP1
